Glycan: (Gal)2 (GlcNAc)6 (LFuc)1 (Man)3
KEGG glycan G02729

Properties:
- Mass: 2194
- Composition: (Gal)2 (GlcNAc)6 (LFuc)1 (Man)3
